Amino sugar and nucleotide sugar metabolism /// Galactose metabolism /// Glycolysis / Gluconeogenesis /// Starch and sucrose metabolism in an organism that the file does not name
Subsystem of OptFlux repository model iCM925, a genome-scale metabolic model of an organism that the file does not name. It holds 1 reaction and 1 gene.

1. Phosphoglucomutase (PGMT), EC 5.4.2.2, 5.4.2.5, 5.4.2.8
   g1p <=> g6p  (cytoplasm)
   Genes: Cbei_0983